EC 3.4.17.20: Carboxypeptidase U (BRENDA) (part 3 of 4)
Reaction: release of C-terminal Arg and Lys from a polypeptide

Bjoerkman, J.A.; Abrahamsson, T.I.; Nerme, V.K.; Mattsson, C.J. Inhibition of carboxypeptidase U (TAFIa) activity improves rt-PA induced thrombolysis in a dog model of coronary artery thrombosis (2005), Thromb. Res., 116, 519-524.
Organisms: Canis lupus familiaris
Natural substrates and products: inhibition of the enzyme leads to facilitated induction of coronary artery thrombolysis involving the plasminogen activator
Inhibitors (-): MERGETPA (D,L-2-mercaptomethyl-3-guanidinoethyl-thipropanoic acid, a carboxypeptidase inhibitor)
Specific activity: hemodynamics in untreated hearts of dogs and hearts treated with enzyme inhibitor MERGETPA and/or plasminogen activator, overview
Names used: carboxypeptidase U; CPU; TAFIa; thrombin activatable fibrinolysis inhibitor

Uszynski, W.; Uszynski, M.; Zekanowska, E. Thrombin activatable fibrinolysis inhibitor (TAFI) in human amniotic fluid. A preliminary study (2006), Thromb. Res., 119, 241-245.
Organisms: Homo sapiens
Protein: women with normal and complicated pregnancies
Natural substrates and products: the enzyme is partially accountable for the antifibrinolytic activity in amniotic fluid
Localisation: extracellular
Source tissue: amniotic fluid (TAFI amount in amniotic fluids of women with normal and complicated pregnancies, overview); blood plasma (maternal and fetal)
Names used: TAFI; thrombin activatable fibrinolysis inhibitor

Higuchi, T.; Nakamura, T.; Kakutani, H.; Ishii, H. Thrombomodulin suppresses invasiveness of HT1080 tumor cells by reducing plasminogen activation on the cell surface through activation of thrombin-activatable fibrinolysis inhibitor (2009), Biol. Pharm. Bull., 32, 179-185.
Organisms: Homo sapiens
Source tissue: blood plasma
Variants: HT1080 cells mediate activation of TAFI in plasma in the presence of soluble-type thrombomodulin through cell-dependent prothrombin activation. HT1080 cells stably expressing thrombomodulin (TM-HT1080) mediate plasma TAFI activation without added soluble-type thrombomodulin, wild-type cells and Mock-transfected HT1080 cells (Mock) do not. Production of TAFIa suppresses cell-mediated plasminogen activation. Cell invasion by TMHT1080 is partially enhanced by addition of a TAFIa/CPB inhibitor
Molecular weight: 35000 Da (Western blot)
Purification: purified by chromatography on Q-Sepharose Fast Flow, Heparin-Sepharose CL-6B, Sephacryl S-300, and plasminogen-Sepharose columns
Application: molecular biology (thrombomodulin suppresses pericellular fibrinolysis and plasma-induced tumor cell invasion which is mediated by plasma TAFI activation)
Names used: TAFIa (active form of TAFI); thrombin-activatable fibrinolysis inhibitor

Nielsen, V.G. Clot life span model analysis of clot growth and fibrinolysis in normal subjects: role of thrombin activatable fibrinolysis inhibitor (2008), Blood Coagul. Fibrinolysis, 19, 283-287.
Organisms: Homo sapiens
Inhibitors (-): potato carboxypeptidase inhibitor (fibrinolytic vulnerability and the contribution of thrombin activatable fibrinolysis inhibitor to fibrinolytic defenses in normal subjects are analysed: Plasma from 30 normal subjects is exposed to tissue factor/kaolin and tissue-type plasminogen activator. Prior to activation of coagulation, samples are either not exposed or exposed to potato carboxypeptidase inhibitor (25 microg/ml, a thrombin activatable fibrinolysis inhibitor). Thrombin activatable fibrinolysis inhibitor's inhibition decreases the time to onset of maximum fibrinolysis by 45%, increases the rate of maximum lysis by 50%, and decreases clot lysis time by 45%)
Source tissue: blood plasma
Application: medicine (a range of fibrinolytic kinetic values and the contribution of thrombin activatable fibrinolysis inhibitor in normal subjects are established. Study of disease states involving potential hypofibrinolysis can be conducted using this system to link fibrinolytic vulnerability and thrombophilia)
Names used: TAFI; thrombin-activatable fibrinolysis inhibitor

Kilicarslan, A.; Yavuz, B.; Guven, G.S.; Atalar, E.; Sahiner, L.; Beyazit, Y.; Kekilli, M.; Ozer, N.; Oz, G.; Haznedaroglu, I.C.; Sozen, T. Fenofibrate improves endothelial function and decreases thrombin-activatable fibrinolysis inhibitor concentration in metabolic syndrome (2008), Blood Coagul. Fibrinolysis, 19, 310-314.
Organisms: Homo sapiens
Source tissue: blood plasma
Application: medicine (this study aims to assess concomitantly the effects of fenofibrate therapy on thrombin-activatable fibrinolysis inhibitor concentrations and endothelial functions in patients with metabolic syndrome. Twenty-five patients are enrolled in the study. Fenofibrate decreases thrombin-activatable fibrinolysis inhibitor levels and improves endothelial function in metabolic syndrome and, thus, suggests a potential for protection against cardiovascular effects)
Names used: TAFI; thrombin-activatable fibrinolysis inhibitor

Nielsen, V.G.; Kirklin, J.K. Argatroban enhances fibrinolysis by differential inhibition of thrombin-mediated activation of thrombin activatable fibrinolysis inhibitor and factor XIII (2008), Blood Coagul. Fibrinolysis, 19, 793-800.
Organisms: Homo sapiens
Inhibitors (-): argatroban enhances fibrinolysis via a differential inhibition of thrombin-mediated activation of TAFI and factor XIII: Plasma is exposed to argatroban or heparin, with coagulation initiated with kaolin/tissue factor and fibrinolysis initiated with tissue plasminogen activator. Argatroban significantly decreases clot lysis time and increases the maximum rate of lysis compared with unexposed plasma, whereas heparin exposure only diminishs clot lysis time. Experiments with TAFI-deficient and factor XIII-deficient plasma demonstrate a sparing of thrombin-mediated factor XIII activation with concurrent inhibition of TAFI activation
Source tissue: plasma
Application: medicine (argatroban enhances fibrinolysis via a differential inhibition of thrombin-mediated activation of TAFI and factor XIII)
Names used: TAFI; thrombin-activatable fibrinolysis inhibitor

Matus, V.; Willemse, J.; Quiroga, T.; Goycoolea, M.; Aranda, E.; Panes, O.; Pereira, J.; Hendriks, D.; Mezzano, D. Procarboxypeptidase U (TAFI) and the Thr325Ile proCPU polymorphism in patients with hereditary mucocutaneous hemorrhages (2009), Clin. Chim. Acta, 401, 158-161.
Organisms: Homo sapiens
Source tissue: blood plasma
Variants: T325I (distribution of the Thr325Ile proCPU polymorphism in 193 patients with mucocutaneous bleeding of whom 116 are bleeders of unknown cause , and in 143 healthy, age and sex-matched controls is analyzed. ProCPU concentration is higher in women than in men, increases with age, and is significantly correlated with clot lysis time, platelet count, APTT, and PT. proCPU levels are unexpectedly higher in patients than in controls. The allele distribution of the Thr325Ile proCPU polymorphism is similar in both groups, with a low percentage of homozygous Ile/Ile)
Application: medicine (the proCPU system is not of major importance in the bleeding pathogenesis of these patients. The higher proCPU levels in the patients may even modestly counteract the bleeding tendency)
Names used: procarboxypeptidase U; proCPU

Koldas, M.; Gummus, M.; Seker, M.; Seval, H.; Hulya, K.; Dane, F.; Kural, A.; Gumus, A.; Salepci, T.; Turhal, N.S. Thrombin-activatable fibrinolysis inhibitor levels in patients with non-small-cell lung cancer (2008), Clin. Lung Cancer, 9, 112-115.
Organisms: Homo sapiens
Protein: UBR1 (Q8IWV7)
Application: medicine (coagulation pathway in patients with non-small-cell lung cancer (NSCLC) is investigated: The TAFI activity, prothrombin fragment 1 + 2 levels, and tissue factor pathway inhibitor activity are significantly higher in patients with lung cancer than in subjects in the control group. There is no statistically significant associations between TAFI activity levels and patient age, sex, body mass index, histopathology, or stage of disease)
Names used: TAFI; thrombin-activatable fibrinolysis inhibitor

Brouns, R.; Heylen, E.; Sheorajpanday, R.; Willemse, J.L.; Kunnen, J.; De Surgeloose, D.; Hendriks, D.F.; De Deyn, P.P. Carboxypeptidase U (TAFIa) decreases the efficacy of thrombolytic therapy in ischemic stroke patients (2009), Clin. Neurol. Neurosurg., 111, 165-170.
Organisms: Homo sapiens
Source tissue: blood plasma
Application: medicine (proCPU activation and its relatedness to efficacy and safety of thrombolytic therapy in ischemic stroke patients is investigated. In 12 patients with ischemic stroke who are treated with intravenous or intraarterial thrombolysis, venous blood samples are taken at different time points before, during and after thrombolytic therapy. No correlations between maximal CPU activity or proCPU consumption and patient or stroke characteristics are found. Maximal CPU activity is associated with evolution of the clinical deficit and achieved recanalisation. ProCPU consumption is related to the risk of intracranial hemorrhage, mortality and final infarct volume)
Names used: carboxypeptidase U; CPU; TAFIa; thrombin-activatable fibrinolysis inhibitor

Muto, Y.; Suzuki, K.; Iida, H.; Sakakibara, S.; Kato, E.; Itoh, F.; Kakui, N.; Ishii, H. EF6265, a novel thrombin-activatable fibrinolysis inhibitor-a inhibitor, protects against sepsis-induced organ dysfunction in rats (2009), Crit. Care Med., 37, 1744-1749.
Organisms: Rattus norvegicus
Inhibitors (-): EF6265 (specific inhibitor of activated form of TAFIa. A pharmacologic study to assess the effect of EF6265 on rat sepsis-induced organ dysfunction models is performed. In the endotoxemia model, posttreatment with EF6265 reduces fibrin deposits in the kidney and liver accompanied by no significant changes in platelet count and fibrinogen concentration in plasma. EF6265 also significantly decreases levels of plasma lactate dehydrogenase and aspartate aminotransferase, markers of organ dysfunction. In the sepsis model, EF6265, simultaneously administered with ceftazidime (CAZ) 2 h after Pseudomonas aeruginosa injection dramatically potentiates the interleukin-6-reducing effect of CAZ in plasma. This combined treatment also lowers plasma lactate dehydrogenase and blood urea nitrogen more potently than single treatment with CAZ)
Application: medicine (TAFI plays an important role in the deterioration of organ dysfunction in sepsis and the inhibitor of TAFIa protects against sepsis-induced tissue damage through regulation of fibrinolysis and inflammation)
Names used: TAFI; thrombin-activatable fibrinolysis inhibitor

Akinci, B.; Demir, T.; Saygili, S.; Yener, S.; Alacacioglu, I.; Saygili, F.; Bayraktar, F.; Yesil, S. Gestational diabetes has no additional effect on plasma thrombin-activatable fibrinolysis inhibitor antigen levels beyond pregnancy (2008), Diabetes Res. Clin. Pract., 81, 93-96.
Organisms: Homo sapiens
Source tissue: blood plasma
Variants: plasma TAFI and PAI-1 antigen levels are measured in pregnant women with gestational diabetes, pregnant women with normal glucose tolerance, and age-matched non-pregnant women with no history of gestational diabetes. Increased plasma TAFI antigen levels are found in pregnant women compared to non-pregnant controls. No statistically significant difference in TAFI antigen levels is observed between women with gestational diabetes and pregnant controls. Plasma PAI-1 antigen levels are higher in gestational diabetes than pregnant and non-pregnant controls
Application: medicine (pregnancy is associated with elevated plasma TAFI antigen levels but no additional effect of gestational diabetes is found on plasma TAFI antigen levels beyond pregnancy)
Names used: TAFI; thrombin-activatable fibrinolysis inhibitor

Erem, C.; Ucuncu, O.; Yilmaz, M.; Kocak, M.; Nuhoglu, I.; Ersoz, H.O. Increased thrombin-activatable fibrinolysis inhibitor and decreased tissue factor pathway inhibitor in patients with hypothyroidism (2009), Endocrine, 35, 75-80.
Organisms: Homo sapiens
Source tissue: blood plasma
Variants: coagulation and fibrinolytic parameters including TAFI and TFPI are assessed in patients with hypothyroidism: Factors V, VII, VIII activities, von Willebrand factor, protein C, protein S, thrombomodulin, TFPI, and TAFI are measured. Compared with the control subjects, factor VII activity, and thrombomodulin Ag and TAFI Ag levels are significantly increased in patients with hypothyroidism, whereas FV, FVIII, vWF, protein C and protein S activities, and TFPI Ag levels are significantly decreased
Application: medicine (important differences in the hemostatic parameters between the patients with hypothyroidism and healthy controls are found. Increased FVII, TM, and TAFI and decreased FV, FVIII, vWF, protein C, protein S, and TFPI in these patients represent a potential hypercoagulable and hypofibrinolytic state, possible endothelial dysfunction, which might augment the risk for atherosclerotic and atherothrombotic complications in patients with hypothyroidism)
Names used: TFAI; thrombin-activatable fibrinolysis inhibitor

Koutroubakis, I.E.; Sfiridaki, A.; Tsiolakidou, G.; Coucoutsi, C.; Theodoropoulou, A.; Kouroumalis, E.A. Plasma thrombin-activatable fibrinolysis inhibitor and plasminogen activator inhibitor-1 levels in inflammatory bowel disease (2008), Eur. J. Gastroenterol. Hepatol., 20, 912-916.
Organisms: Homo sapiens
Source tissue: blood plasma
Application: medicine (TAFI as well as plasminogen activator inhibitor-1 plasma levels in inflammatory bowel disease patients are compared with healthy controls. Mean plasma plasminogen activator inhibitor-1 levels are significantly higher in both ulcerative colitis patients and Crohns disease patients compared with healthy controls. Mean plasma TAFI levels are significantly lower in both ulcerative colitis patients and Crohns disease patients compared with healthy controls. These results suggest an imbalance of fibrinolysis in inflammatory bowel disease patients)
Names used: TAFI; thrombin-activatable fibrinolysis inhibitor

Erdogan, M.; Karadeniz, M.; Alper, G.E.; Tamsel, S.; Uluer, H.; Caglayan, O.; Saygili, F.; Yilmaz, C. Thrombin-activatable fibrinolysis inhibitor and cardiovascular risk factors in polycystic ovary syndrome (2008), Exp. Clin. Endocrinol. Diabetes, 116, 143-147.
Organisms: Homo sapiens
Source tissue: blood plasma
Variants: circulating TAFI levels and carotid intima-media thickness (CIMT) in polycystic ovary syndrome (PCOS) patients and control subjects are analysed. Plasma TAFI levels are similarly in polycystic ovary syndrome patients compared with healthy controls. No difference is observed in the combined IMT among the studied groups
Application: medicine (no significant difference in lipid parameters is determined between patients with polycystic ovary syndrome and healthy controls. In addition, no difference in CIMT measurements and TAFI levels between patients with polycystic ovary syndrome and healthy controls is shown)
Names used: TAFI; thrombin-activatable fibrinolysis inhibitor

Karakurt, F.; Gumus, I.I.; Bavbek, N.; Kargili, A.; Koca, C.; Selcoki, Y.; Ozbek, M.; Kosar, A.; Akcay, A. Increased thrombin-activatable fibrinolysis inhibitor antigen levels as a clue for prothrombotic state in polycystic ovary syndrome (2008), Gynecol. Endocrinol., 24, 491-497.
Organisms: Homo sapiens
Source tissue: blood plasma
Variants: the levels of TAFI antigen and also its relationship with other hemostasis markers in a group of patients affected with polycystic ovary syndrome (PCOS)-under Diane-35 (ethinyl estradiol/cyproterone acetate) treatment or not compared with a group of healthy controls is analysed. TAFI antigen levels of groups A and B are significantly higher than in controls, but no difference is observed between them. All of the other coagulation and fibrinolysis parameters are comparable between the three groups
Application: medicine (results suggest that women with polycystic ovary syndrome have impaired fibrinolysis, as reflected by increased TAFI. This impairment can contribute to the risk of cardiovascular disease in polycystic ovary syndrome)
Names used: TAFI; thrombin-activatable fibrinolysis inhibitor

Ikeda, A.; Gabazza, E.C.; Morser, J.; Imoto, I.; Kuroda, M.; DAlessandro-Gabazza, C.N.; Hara, K.; Ruiz, D.B.; Bernabe, P.G.; Katsurahara, M.; Toda, M.; Kobayashi, Y.; Yano, Y.; Sumida, Y.; Suzuki, K.; Taguchi, O.; Takei, Y. Presence of thrombin-activatable fibrinolysis inhibitor in Helicobacter pylori-associated gastroduodenal disease (2009), Helicobacter, 14, 147-155.
Organisms: Homo sapiens
Source tissue: gastric mucosa (TAFI is detected in gastric mucosal epithelial cells. The concentration of TAFI is correlated with the degree of gastric mucosal atrophy, inflammation, and disease activity)
Variants: the gastric intramucosal concentrations of TAFI are measured by enzyme immunoassay. This study comprises 65 patients with gastroduodenal disorders. The gastric levels of TAFI and plasminogen activator inhibitor-1 are significantly increased in patients with Helicobacter pylori compared to those without infection or cured Helicobacter pylori
Application: medicine (TAFI is present in the gastric mucosa and it may play a role in the pathogenesis of Helicobacter pylori infection-associated gastroduodenal disorders)
Names used: TAFI; thrombin-activatable fibrinolysis inhibitor

Cetinkalp, S.; Tobu, M.; Karadeniz, M.; Buyukkececi, F.; Yilmaz, C. The effect of hormone replacement treatment on thrombin-activatable fibrinolysis inhibitor activity levels in patients with Hashimoto thyroiditis (2009), Intern. Med., 48, 281-285.
Organisms: Homo sapiens
Source tissue: blood plasma
Variants: TAFI activity status and the effect of L-thyroxin hormone replacement treatment on fibrinolytic system in patients with Hashimotos thyroiditis is analysed: In the control group, TAFI activity levels are 9.6 microgram/ml. In patients with L-thyroxin before and after treatment there are high levels of TAFI activity value of 14.2 and 12.9 microgram/ml, respectively. In the patient group, after L-thyroxin treatment TAFI activity levels are decreased but they are not statistically significant. When compared to the control group, high levels of TAFI activity are observed in the patient group
Application: medicine (in Hashimoto thyroiditis, patients have high levels of TAFI activity compared to controls. A high level of TAFI activity suggests fibrinolytic deficit or thrombotic tendency in hypothyroid patients and this deficit is persistent after L-thyroxine replacement)
Names used: TAFI

Willemse, J.L.; Brouns, R.; Heylen, E.; De Deyn, P.P.; Hendriks, D.F. Carboxypeptidase U (TAFIa) activity is induced in vivo in ischemic stroke patients receiving thrombolytic therapy (2008), J. Thromb. Haemost., 6, 200-202.
Organisms: Homo sapiens
Source tissue: blood plasma
Application: medicine (it is investigated whether it is possible to detect the activation of the proCPU/CPU system during therapeutic thrombolysis of patients with acute ischemic stroke: activation of the proCPU system during intravenous recombinant tissue plasminogen activator and intra-arterial administration of urokinase in patients with acute ischemic stroke is shown)
Names used: carboxypeptidase U; proCPU; TAFIa

Marx, P.F.; Plug, T.; Havik, S.R.; Moergelin, M.; Meijers, J.C. The activation peptide of thrombin-activatable fibrinolysis inhibitor: a role in activity and stability of the enzyme? (2009), J. Thromb. Haemost., 7, 445-452.
Organisms: Homo sapiens
Substrates and products: hippuryl-L-arginine + H2O -> hippuric acid + L-arginine
Post-translational modification: proteolytic modification (proteolytic enzymes activate TAFI into TAFIa, by cleaving off the N-terminal activation peptide (amino acids 1-92), from the enzyme moiety. TAFIa is active both before and after removal of the activation peptide, and the half-life of TAFIa is identical in the two preparations)
Variants: R302Q (mutant aggregates similarly to wild-type protein); T325I/T329I/H333Y/H335Q (inactive mutant has a 70fold increased half-life and a 3fold to 5fold increased antifibrinolytic function as compared to wild-type, mutant aggregates into large, insoluble complexes that can be removed by centrifugation)
pH optimum: 8 (assay at)
Temperature optimum: 37 °C (assay at)
Purification: using a Nik-9H10-Sepharose column, coupled with the antibody Nig9H10 whose epitope is located on the activation peptide of TAFI
Application: molecular biology (results demonstrate that the activation peptide is not required for TAFIa activity or for stabilization of the enzyme, but solely for stabilization of the zymogen)
Names used: TAFIa; thrombin-activatable fibrinolysis inhibitor

Foley, J.H.; Nesheim, M.E. Soluble thrombomodulin partially corrects the premature lysis defect in FVIII-deficient plasma by stimulating the activation of thrombin activatable fibrinolysis inhibitor (2009), J. Thromb. Haemost., 7, 453-459.
Organisms: Homo sapiens
Activators (+): factor VIII (TAFI activation increases in plasma as the concentration of factor VIII increases)
Source tissue: blood plasma
Application: medicine (the extent of TAFI activation over time in normal plasma and factor VIII deficient plasma (FVIII-DP) is analysed and it is determined whether soluble thrombomodulin can correct the lysis defect in factor VIII deficient plasma. TAFI activation increases as the concentration of factor VIII increases. Factor VIII at a level of 10% fully corrects the lysis defect in spite of the extent of TAFI activation being only one half that obtained with 100% factor VIII. In addition, thrombomodulin increases TAFI activation sufficiently to correct the premature lysis defect in factor VIII-deficient plasma)
Names used: TAFI; thrombin-activatable fibrinolysis inhibitor

Miah, M.F.; Boffa, M.B. Functional analysis of mutant variants of thrombin-activatable fibrinolysis inhibitor resistant to activation by thrombin or plasmin (2009), J. Thromb. Haemost., 7, 665-672.
Organisms: Homo sapiens
Substrates and products: hippuryl-arginine + H2O -> hippuric acid + L-arginine (substrate is used to measure the TAFI activation by plasmin); p-anisylazoformyl-L-arginine + H2O -> p-anisylazoformic acid + L-arginine (substrate is used to measure the TAFI activation by thrombin and thrombin-thrombomodulin)
Activators (+): plasmin (overall catalytic efficiency for activation by plasmin is 1/5 of that for activation by thrombin in the presence of thrombomodulin); thrombin (poor activator of TAFI); thrombin-thrombomodulin (activation in the presence of thrombomodulin is considerably enhanced)
KM: 0.000005 mM for hippuryl-arginine (mutant S90D/S94V/S90D, activation of TAFI by plasmin); 0.000005 mM for hippuryl-arginine (wild-type, activation of TAFI by plasmin); 0.000006 mM for hippuryl-arginine (mutant R92K, activation of TAFI by plasmin); 0.000006 mM for hippuryl-arginine (mutant S94V, activation of TAFI by plasmin); 0.000007 mM for hippuryl-arginine (mutant P91S, activation of TAFI by plasmin); 0.000009 mM for hippuryl-arginine (mutant S90P, activation of TAFI by plasmin); 0.00001 mM for hippuryl-arginine (mutant A93V, activation of TAFI by plasmin); 0.000162 mM for p-anisylazoformyl-L-arginine (mutant S90P, activation of TAFI by thrombin in the presence of thrombomodulin); 0.000169 mM for p-anisylazoformyl-L-arginine (mutant A93V, activation of TAFI by thrombin in the presence of thrombomodulin); 0.000178 mM for p-anisylazoformyl-L-arginine (wild-type, activation of TAFI by thrombin in the presence of thrombomodulin); 0.000229 mM for p-anisylazoformyl-L-arginine (mutant R92K, activation of TAFI by thrombin in the presence of thrombomodulin); 0.000232 mM for p-anisylazoformyl-L-arginine (mutant S94V, activation of TAFI by thrombin in the presence of thrombomodulin)
kcat: 0.00004 s-1 for hippuryl-arginine (mutant S90D/S94V/S90D, activation of TAFI by plasmin); 0.00008 s-1 for hippuryl-arginine (mutant S90P, activation of TAFI by plasmin); 0.0002 s-1 for hippuryl-arginine (mutant P91S, activation of TAFI by plasmin); 0.0003 s-1 for hippuryl-arginine (mutant S94V, activation of TAFI by plasmin); 0.00039 s-1 for hippuryl-arginine (mutant R92K, activation of TAFI by plasmin); 0.00042 s-1 for hippuryl-arginine (wild-type, activation of TAFI by plasmin); 0.00043 s-1 for hippuryl-arginine (mutant A93V, activation of TAFI by plasmin); 0.205 s-1 for p-anisylazoformyl-L-arginine (mutant A93V, activation of TAFI by thrombin in the presence of thrombomodulin); 0.215 s-1 for p-anisylazoformyl-L-arginine (mutant R92K, activation of TAFI by thrombin in the presence of thrombomodulin); 0.315 s-1 for p-anisylazoformyl-L-arginine (wild-type, activation of TAFI by thrombin in the presence of thrombomodulin); 0.328 s-1 for p-anisylazoformyl-L-arginine (mutant S94V, activation of TAFI by thrombin in the presence of thrombomodulin); 0.377 s-1 for p-anisylazoformyl-L-arginine (mutant S90P, activation of TAFI by thrombin in the presence of thrombomodulin)
Variants: A93V (mutant is comparably to wild-type activated by thrombin, mutant is slightly less activated by thrombin in the presence of thrombomodulin, kcat (1/sec) (p-anisylazoformyl-L-arginine, activated by thrombin in the presence of thrombomodulin): 0.205, Km (mM) (p-anisylazoformyl-L-arginine, activated by thrombin in the presence of thrombomodulin): 0.000169, mutation shows no effect on the activation by plasmin, kcat (1/sec) (hippuryl-arginine, activated by plasmin): 0.00043, Km (mM) (hippuryl-arginine, activated by plasmin): 0.00001, intrinsic stability of activated TAFI (half-life): 6.3 min); variant mutants are constructed and expressed mutant variants that have key substitutions in the amino acids surrounding the scissile Arg92-Ala93 bond. Variants are identified that show patterns of resistance to specific activators. The variants that are tested also showed antifibrinolytic potentials that can be rationalized in terms of which enzymes are capable of activating them; P91S (mutant exhibits specific impairment of activation by thrombin or thrombin-TM, thrombin alone, and thrombin alone or plasmin, respectively); P91S (mutant is not activated by thrombin or by thrombin in the presence of thrombomodulin, mutant is weakly activated by plasmin, kcat (1/sec) (hippuryl-arginine, activated by plasmin): 0.00020, Km (mM) (hippuryl-arginine, activated by plasmin): 0.000007, intrinsic stability of activated TAFI (half-life): 6.3 min); R92K (mutant exhibits specific impairment of activation by thrombin or thrombin-TM, thrombin alone, and thrombin alone or plasmin, respectively); R92K (mutant is not activated by thrombin, mutant is very efficiently activated by thrombin in the presence of thrombomodulin, kcat (1/sec) (p-anisylazoformyl-L-arginine, activated by thrombin in the presence of thrombomodulin): 0.215, Km (mM) (p-anisylazoformyl-L-arginine, activated by thrombin in the presence of thrombomodulin): 0.000229, mutant is activated by plasmin with similar kinetics as wild-type, kcat (1/sec) (hippuryl-arginine, activated by plasmin): 0.00039, Km (mM) (hippuryl-arginine, activated by plasmin): 0.000006, intrinsic stability of activated TAFI (half-life): 7.1 min); S90D/S94V/S90D (mutant is not activated by thrombin or by thrombin in the presence of thrombomodulin, mutant is weakly activated by plasmin, kcat (1/sec) (hippuryl-arginine, activated by plasmin): 0.00004, Km (mM) (hippuryl-arginine, activated by plasmin): 0.000005, intrinsic stability of activated TAFI (half-life): 5.9 min); S90P (mutant exhibits specific impairment of activation by thrombin or thrombin-TM, thrombin alone, and thrombin alone or plasmin, respectively); S90P (mutant is not activated by thrombin, mutant is very efficiently activated by thrombin in the presence of thrombomodulin, kcat (1/sec) (p-anisylazoformyl-L-arginine, activated by thrombin in the presence of thrombomodulin): 0.377, Km (mM) (p-anisylazoformyl-L-arginine, activated by thrombin in the presence of thrombomodulin): 0.000162, mutant is weakly activated by plasmin, kcat (1/sec) (hippuryl-arginine, activated by plasmin): 0.00008, Km (mM) (hippuryl-arginine, activated by plasmin): 0.000009, intrinsic stability of activated TAFI (half-life): 5.5 min); S94V (mutant is considerably more effectively activated by thrombin, mutant is also activated by thrombin in the presence of thrombomodulin, kcat (1/sec) (p-anisylazoformyl-L-arginine, activated by thrombin in the presence of thrombomodulin): 0.328, Km (mM) (p-anisylazoformyl-L-arginine, activated by thrombin in the presence of thrombomodulin): 0.000232, mutation shows no effect on the activation by plasmin, kcat (1/sec) (hippuryl-arginine, activated by plasmin): 0.0003, Km (mM) (hippuryl-arginine, activated by plasmin): 0.000006, intrinsic stability of activated TAFI (half-life): 6.1 min)
Stability: intrinsic stability of activated TAFI (half-life): 6.8 min (wild-type)
Cloning: recombinant TAFI is expressed in BHK cells
Purification: using immunoaffinity chromatography in which monoclonal antibody MA-T4E3 is coupled to CNBr-activated Sepharose 4B
Names used: TAFI; thrombin-activatable fibrinolysis inhibitor

Sanglas, L.; Valnickova, Z.; Arolas, J.L.; Pallares, I.; Guevara, T.; Sola, M.; Kristensen, T.; Enghild, J.J.; Aviles, F.X.; Gomis-Rueth, F.X. Structure of activated thrombin-activatable fibrinolysis inhibitor, a molecular link between coagulation and fibrinolysis (2008), Mol. Cell, 31, 598-606.
Organisms: Bos taurus, Homo sapiens
Protein: CPB2 (Q2KIG3) [Bos taurus]
Natural substrates and products: TFAI binds heparin [Homo sapiens, Bos taurus]
Substrates and products: hippuryl-Arg + H2O -> hippuric acid + Arg [Homo sapiens, Bos taurus]
Inhibitors (-): tick carboxypeptidase inhibitor (proteinaceous inhibitor TCI which is found in in the hematophagous ixodid tick Rhipicephalus bursa consists of tandem structurally similar small modules, an N-terminal and a C-terminal domain. TCI inhibits TFAIa mainly through its C-terminal domain. The C-terminal residue His75 is cleaved and the new C-terminus Leu74 approaches and contacts the TAFIa catalytic zinc ion through its carboxylate atoms. In addition to this contact, the C-terminal domain of TCI itneracts with TFAIa through 15 hydrogen bonds and 5 hydrophobic contacts) [Bos taurus]
KM: 2.38 mM for hippuryl-Arg (Vmax: 44.86 micromol/l/min) [Homo sapiens]; 3.44 mM for hippuryl-Arg (Vmax: 46.05 micromol/l/min) [Bos taurus]
kcat: 2.67 s-1 for hippuryl-Arg [Homo sapiens]; 2.74 s-1 for hippuryl-Arg [Bos taurus]
Source tissue: blood [Bos taurus]; blood plasma [Homo sapiens]
pH optimum: 7.4 (assay at) [Homo sapiens, Bos taurus]
Temperature optimum: 37 °C (assay at) [Homo sapiens, Bos taurus]
Crystal structure: using the sitting-drop vapor diffusion method. TAFIa conforms to the alpha/beta-hydrolase fold of metallocarboxypeptidases and displays two unique flexible loops on the molecular surface, accounting for structural instability and susceptibility to proteolysis [Bos taurus]
Purification: purified from plasma using a ECH-lysine sepharose column and anion-exchange chromatography [Bos taurus]
Names used: TAFIa [Homo sapiens, Bos taurus]; thrombin-activatable fibrinolysis inhibitor [Homo sapiens, Bos taurus]

Soni, H.; Sharma, A.; Bhatt, S.; Jain, M.R.; Patel, P.R. Antithrombotic effects due to pharmacological modulation of thrombin-activatable fibrinolysis inhibitor in rats (2008), Pharmacology, 82, 304-309.
Organisms: Rattus norvegicus
Protein: Cpb2 (Q9EQV9)
Application: medicine (results provide evidence for a role of TAFI in arterial thrombosis in rats and suggest that TAFI inhibition could be explored as an attractive target for the development of new antithrombotic drugs)
Names used: TAFI; thrombin-activatable fibrinolysis inhibitor

Folkeringa, N.; Coppens, M.; Veeger, N.J.; Bom, V.J.; Middeldorp, S.; Hamulyak, K.; Prins, M.H.; Bueller, H.R.; van der Meer, J. Absolute risk of venous and arterial thromboembolism in thrombophilic families is not increased by high thrombin-activatable fibrinolysis inhibitor (TAFI) levels (2008), Thromb. Haemost., 100, 38-44.
Organisms: Homo sapiens
Source tissue: blood plasma
Application: medicine (the absolute risk of venous and arterial thromboembolism in subjects with high TAFI levels versus subjects with normal levels, and the contribution of other concomitant thrombophilic defects is assessed. Relatives from four identical cohort studies in families with either deficiencies of antithrombin, protein C or protein S, prothrombin 20210A, high factor VIII levels, or hyperhomocysteinemia are pooled. Only high factor VIII levels are associated with an increased risk of venous and arterial thrombosis, independently of TAFI levels. None of these concomitant defects shows interaction with high TAFI levels. High TAFI levels are not associated with an increased risk of venous and arterial thromboembolism in thrombophilic families)
Names used: TAFI; thrombin-activatable fibrinolysis inhibitor